ATP + UDP = ADP + UTP ( Pyrimidine Nucleotides and Nucleosides metabolism )
Source: INOH, through Pathway Commons. Organism: Homo sapiens.
Genes (7): NME1, NME2, NME3, NME4, NME5, NME6, NME7
Small molecules (4): ADP; ATP; UDP; UTP
These relations were computed from reaction records, so a cited paper may support only one of the underlying steps. Where INOH names a whole class, such as kinases, every member is listed, tested or not.

Network:
Each of UTP, UDP is consumed under control of NME1, NME2, NME3, NME4, NME5, NME6, NME7.
UTP is used to produce ATP, UDP.
UDP is used to produce UTP.
Each of NME1, NME2, NME3, NME4, NME5, NME6, NME7 controls production of UDP, UTP.
UTP reacts with ADP.